Candidate Homo sapiens genes, from OCR of the figure and alias matching: GHR, JAK2, CTNNB1, STAT5A, MTOR, LEF1, EGFR, EGF, TF, PTEN

Caption: The release of growth hormone (GH), Wnt, or RANKL, as stimulated by progesterone (P4), promotes interaction with various signal transduction pathways. RANKL stimulates the NFκB pathway, and Wnt proteins stabilize cytoplasmic β-catenin, which under basal conditions is bound to E-Cadherin, and both activate Wnt target genes by forming a complex with T-cell transcription factors such as LEF-1. GH signals through the Janus kinase 2/Stat5a pathway but also by activation of cSrc. Inhibition of cSrc with the inhibitor Dasatinib results in inhibition of Wnt reporter activity in our canine cell lines by a yet unknown mechanism. As well as GH, integrins, type-1 IGF receptors (IGFR1), and the HER-family of tyrosine kinase receptors may also be involved in cSrc activation or stimulation of phosphatidyl-3-kinase or mitogen-activated protein kinase pathways. The high Wnt activity in our cell lines is associated with elevated expression of the HER receptors. Finally cSrc may also form a ternary complex with P4 receptor-A (PRA) and E2 receptor-α (ERα) resulting in activation/phosphorylation of nuclear transcription factors.
Paper: Molecular Signaling of Progesterone, Growth Hormone, Wnt, and HER in Mammary Glands of Dogs, Rodents, and Humans: New Treatment Target Identification. Elpetra P. M. Timmermans-Sprang, et al. Front Vet Sci. 2017;4:53. PMC5389977, F3
Pathway figure: Release of growth hormone (GH), Wnt, or RANKL, as stimulated by progesterone (P4), promotes interaction with various signal transduction pathways
